Curated chemical-gene interactions, Comparative Toxicogenomics Database
Organism: Homo sapiens

Effects on cell and tissue processes:
- the compound inhibits the reaction [1-Methyl-4-phenylpyridinium results in increased cell death], in Neurons, Cell Line, Tumor (PMID 18094921)
- 6-methyl-2-(phenylethynyl)pyridine inhibits the reaction [the compound inhibits the reaction [1-Methyl-4-phenylpyridinium results in increased cell death]], in Neurons, Cell Line, Tumor (PMID 18094921)

Compound: 2-chloro-5-hydroxyphenylglycine (MeSH C107349)
